Reaction: H2O + 3-Phenylpropionitrile <-> 3-Phenylpropanamide (SABIO-RK)

Lupinus angustifolius: 3-cyanoalanine hydratase (EC 4.2.1.65), NIT4B (Q3LRV4). Source: Cyanide metabolism in higher plants: cyanoalanine hydratase is a NIT4 homolog (PMID 16786295).
  3-Phenylpropionitrile + H2O => 3-Phenylpropanamide; tissue cotyledon
Lupinus angustifolius: 3-cyanoalanine hydratase (EC 4.2.1.65), NIT4A (Q5QGZ8). Source: Cyanide metabolism in higher plants: cyanoalanine hydratase is a NIT4 homolog (PMID 16786295).
  3-Phenylpropionitrile + H2O => 3-Phenylpropanamide; tissue cotyledon